Organism: Homo sapiens
Source: TRRUST v2
Content: regulatory links found by sentence-based text mining and checked by hand

Activated targets (2):
- ERVW-1 (endogenous retrovirus group W member 1, envelope): PMID 19692500, 24478419
- PGF (placental growth factor): PMID 18160678

Targets, direction not stated (2):
- ERVFRD-1 (endogenous retrovirus group FRD member 1, envelope): PMID 20484742
- MFSD2A (MFSD2 lysolipid transporter A, lysophospholipid): PMID 20484742

Transcription factor: GCM1 (GCM transcription factor 1)
